Reaction: D-psicose 3-epimerase
KEGG reaction R10817

Equation
D-Psicose <=> D-Fructose

Compounds
D-Fructose (C00095, C6H12O6)
D-Psicose (C06468, C6H12O6)

Substrate-product pairs
D-Fructose / D-Psicose (RC03283)

Enzymes
D-psicose 3-epimerase (EC 5.1.3.30)
D-tagatose 3-epimerase (EC 5.1.3.31)

Orthologs
D-psicose/D-tagatose/L-ribulose 3-epimerase (dpe, lre, K18910)

Cross-references
RHEA: 42363
